RHEA:66616: Mg(2+)(in) + 2 Na(+)(out) = Mg(2+)(out) + 2 Na(+)(in)

Left side:
- Mg(2+) [magnesium(2+)] (inside): CHEBI:18420; formula Mg, charge 2; SMILES [Mg+2]
- 2 x Na(+) [sodium(1+)] (outside): CHEBI:29101; formula Na, charge 1; SMILES [Na+]
Right side:
- Mg(2+) [magnesium(2+)] (outside): CHEBI:18420; formula Mg, charge 2; SMILES [Mg+2]
- 2 x Na(+) [sodium(1+)] (inside): CHEBI:29101; formula Na, charge 1; SMILES [Na+]
Reaction SMILES (left to right): [Mg+2].[Na+].[Na+]>>[Mg+2].[Na+].[Na+]
Status: approved, transport across a membrane, chemically balanced.

Enzymes curated in Swiss-Prot (7 proteins, 5 organisms):
- Homo sapiens (Human): SLC41A1, Solute carrier family 41 member 1 (Q8IVJ1; physiological direction left-to-right; experimental; PMID:18367447, PMID:22031603, PMID:23661805, PMID:23976986); SLC41A3, Solute carrier family 41 member 3 (Q96GZ6; physiological direction left-to-right; experimental; PMID:27302215)
- Danio rerio (Zebrafish) (Brachydanio rerio): slc41a1, Solute carrier family 41 member 1 (E7EXX2; physiological direction left-to-right; by similarity)
- Mus musculus (Mouse): Slc41a1, Solute carrier family 41 member 1 (Q8BJA2; physiological direction left-to-right; by similarity); Slc41a3, Solute carrier family 41 member 3 (Q921R8; physiological direction left-to-right; by similarity)
- Pongo abelii (Sumatran orangutan) (Pongo pygmaeus abelii): SLC41A1, Solute carrier family 41 member 1 (Q5R839; physiological direction left-to-right; by similarity)
- Rattus norvegicus (Rat): Slc41a3, Solute carrier family 41 member 3 (Q3SWT5; physiological direction left-to-right; by similarity)

Literature: PMID:22031603
